PFK27 (SGD:S000005496)
GO-CAM causal activity model. Organism: Saccharomyces cerevisiae S288C.

Annotated activities:
- PFK27 has 6-phosphofructo-2-kinase activity [PMID 8861205]
- PFK27 acts in fructose 2,6-bisphosphate metabolic process [PMID 8861205]
- PFK27 acts in regulation of glycolytic process [PMID 8861205]
Other statements:
- PFK27 (located in cytoplasm) [PMID 8861205]